Type: protein
Organism: Homo sapiens

Curated causal relations that act on it:
SRC (Proto-oncogene tyrosine-protein kinase Src) stabilizes [this protein] by phosphorylation.
  Evidence (PMID 23266470; Homo sapiens): As shown in xref , Tim was phosphorylated by both Hck and c-Src, and to a lesser extent by Fyn and c-Yes. In the case of Hck and Fyn, co-expression led to enhanced Tim turnover, while c-Src and c-Yes promoted Tim stability.

Regulated entity: TPI1
Identifier: P60174
Protein name: Triosephosphate isomerase